# MAPK3

Organism: Arabidopsis thaliana
Source: iPTMnet
Note: the organism is that of the substrates

Substrates (phosphorylation sites) (2):
- PHOS32 (Adenine nucleotide alpha hydrolases-like superfamily protein): S21 (UniProt); PMID 18285339
- PHOS34 (Adenine nucleotide alpha hydrolases-like superfamily protein): S20 (UniProt); PMID 18785823
